# SoxR - Rhodobacterales

Organism: Rhodobacterales
Source: RegPrecise 3
Regulator type: Transcription factor
Regulation mode: activator (repressor)
Genomes: Silicibacter TM1040 (3 genes); Sulfitobacter sp. EE-36 (2 genes); Roseovarius nubinhibens ISM (2 genes); Oceanicaulis alexandrii HTCC2633 (2 genes); Hyphomonas neptunium ATCC 15444 (2 genes); Silicibacter pomeroyi DSS-3 (2 genes); Oceanicola granulosus HTCC2516 (2 genes); Roseobacter sp. MED193 (3 genes)
Most common sites: AGCTAAAGTTAGGTTTAGAA, TTCTAAACCTAACTTTAGCT, ATCTAAAGTGAGCTTGAGGA, ACCTAAACTTAGGTTTAGAA, TTCTAAACCTAAGTTTAGGT, TTCTCAAGTTAACTTGAGAT

Regulated gene orthologs, most conserved first:
- soxR (Redox-sensitive transcriptional activator, MerR family): 8 of 8 genomes (TM1040_3746, EE36_04103, ISM_04630, OA2633_12050, HNE_3426, SPO0314, OG2516_02024, MED193_10733)
- PF00903 (Glyoxalase/bleomycin resistance protein/dioxygenase): 7 of 8 genomes (TM1040_1863, EE36_04108, ISM_04625, HNE_3425, SPO0313, OG2516_02029, MED193_10738)
- PF01370 (NAD-dependent epimerase/dehydratase): 1 of 8 genomes (MED193_22126)

Biological process: Superoxide stress response
Effector: Paraquat
Regulator family: MerR
